Ap2m1: innate immunity interactions
Curated in InnateDB. Organism: Mus musculus.

Eed interacts with Ap2m1 (physical association). coimmunoprecipitation, stem cell, embryo, PMID 24457600; affinity chromatography technology, PMID 24457600